BioModels BIOMD0000000585, file PC_10.xml: PC_IFNg10

Publication: doi:10.1371/journal.pcbi.1002815

This model can be used to recreate the lower row of Fig. S2 from the supplementary material of the following publication:
Rateitschak K, Winter F, Lange F, Jaster R, Wolkenhauer O (2012) Parameter Identifiability and Sensitivity Analysis Predict Targets for Enhancement of STAT1 Activity in Pancreatic Cancer and Stellate Cells
PLoS Computational Biology 8: e1002815 DOI: 10.1371/journal.pcbi.1002815
experimental conditions: IFNgamma = 10ng/ml
The parameters k_v, k_0 and k_2 are omitted from the model as k_v has the value 1 and k_0 and k_2 have the value 0, which makes them redundant.

Compartments: cell (size 1)

Species
- Ifng: initial 10; fixed; Ensembl ENSG00000111537; hgnc IFNG
- II: initial 0; fixed
- d1: initial 0; fixed
- d2: initial 0; fixed
- d3: initial 0; fixed
- d4: initial 0; fixed
- STAT1Dc: symbol Stat1Pd; initial 0; fixed
- STAT1Dn: symbol Stat1Pdn; initial 0; fixed
- i1: initial 0; fixed
- i2: initial 0; fixed
- i3: initial 0; fixed
- i4: initial 0; fixed
- j1: initial 0; fixed
- j2: initial 0; fixed
- j3: initial 0; fixed
- j4: initial 0; fixed
- Ir: initial 0.05721; fixed
- STAT1Uc: symbol Stat1U; initial 0.950418; fixed
- STAT1Un: symbol Stat1Un; initial 0.661213; fixed
- SOCS1: symbol mRNA; initial 0.108325; fixed
- STAT1 (observed): symbol Stat1ex; initial 0.805816; fixed; hgnc STAT1; Ensembl ENSG00000115415
- STAT1D (observed): symbol Stat1Pex; initial 0; fixed
- SOCS1 (observed): symbol SOCS1__observed; initial 0.108325; fixed; Ensembl ENSG00000185338; hgnc SOCS1

Rules and equations
- Stat1Pex = (Stat1Pd + Stat1Pdn) / 2 * scale_Stat1Pex
- Stat1ex = (Stat1U + Stat1Pd + Stat1Un + Stat1Pdn) / 2
- d(Ifng)/dt = -k1 * Ifng * Ir
- d(II)/dt = k1 * Ifng * Ir
- d(d1)/dt = 4 * (II - d1) / taud
- d(d2)/dt = 4 * (d1 - d2) / taud
- d(d3)/dt = 4 * (d2 - d3) / taud
- d(d4)/dt = 4 * (d3 - d4) / taud
- d(Stat1Pd)/dt = k4 * II * Stat1U / (1 + k14 * j4) - k6 * Stat1Pd
- d(Stat1Pdn)/dt = k6 * Stat1Pd - k5 * Stat1Pdn
- d(i1)/dt = 4 * (Stat1Pdn - i1) / tau
- d(i2)/dt = 4 * (i1 - i2) / tau
- d(i3)/dt = 4 * (i2 - i3) / tau
- d(i4)/dt = 4 * (i3 - i4) / tau
- d(j1)/dt = 4 * (mRNA - j1) / tauj
- d(j2)/dt = 4 * (j1 - j2) / tauj
- d(j3)/dt = 4 * (j2 - j3) / tauj
- d(j4)/dt = 4 * (j3 - j4) / tauj
- d(Ir)/dt = -k1 * Ifng * Ir
- d(Stat1U)/dt = k3 * d4 + k12 * Stat1Un - k11 * Stat1U - k4 * II * Stat1U / (1 + k14 * j4)
- d(Stat1Un)/dt = k11 * Stat1U - k12 * Stat1Un + k5 * Stat1Pdn
- d(mRNA)/dt = k13 + k9 * i4 - k10 * mRNA
- d(SOCS1__observed)/dt = mRNA

Parameters
k1 = 0.00094915; k3 = 0.0959796; k4 = 0.0997621; k5 = 298.763; k6 = 0.0666851; k9 (k7) = 4179.56; k10 (k8) = 0.0583427; k11 (k9) = 8.90244; k12 (k10) = 12.2679; k13 (k11) = 0.00949819; k14 (k12) = 0.748449; taud (tau_1) = 277.363
tau (tau_2) = 79.3354; tauj (tau_3) = 451.937; scale_Stat1ex (WB_STAT1) = 1; scale_Stat1Pex (WB_STAT1D) = 44.4066